Enolase (gene ENOA, UniProt Q96X46, HMDBP13315); also called 2-phospho-D-glycerate hydro-lyase, 2-phosphoglycerate dehydratase

Organism: Penicillium citrinum
EC: 4.2.1.11
Domains: Enolase_C (PF00113), Enolase_N (PF03952)

Pathways:
glycolysis

Gene Ontology:
Biological process: glycolysis
Cellular component: phosphopyruvate hydratase complex
Molecular function: magnesium ion binding; phosphopyruvate hydratase activity